# KIN (Kin17 DNA and RNA binding protein)

Organism: Homo sapiens
Source: PhosphoSitePlus regulatory sites

Modified sites with a known effect (1):
- K135 monomethylation: CKVDETPkGWYIQYI | domain Kin17_mid | function: molecular association, regulation; intracellular localization | other binding: DNA (disrupted) | note: relocalization from chromatin to cytosol | PMID 24140279

Protein type: C2H2-type zinc finger protein; DNA replication
UniProt: O60870
